CV 2961
KEGG compound C15551
Also called: S 8308

## Properties
- Formula: C16H17ClN3O4. Na
- Exact mass: 373.0805
- Mol weight: 373.76

## Pathways
- Angiotensin receptor and endothelin receptor antagonists (map07229)

## Cross-references
- CAS: 119256-78-9
- PubChem: 17396543
- ChEBI: 79977
- NIKKAJI: J404.906C
